Pathway figure: Cell cycle and acute kidney injury
Paper: The cell cycle and acute kidney injury. Peter M. Price, et al. Kidney Int. ;76(6):604-613. PMC2782725, Figure 2
Automatic matches of the figure's words to Homo sapiens gene names (unchecked): BAX, BID, ENDOG

Caption: Extrinsic, receptor-mediated pathway illustrated on the left and intrinsic pathway illustrated on the right. Both pathways depicted converge on the activation of caspase-3, but other caspase-independent pathways also exist.
